MNXR124048: glyceraldehyde-3-phosphate:phosphate antiport

Reaction: L-glyceraldehyde 3-phosphate (MNXM18911) [side 1] + phosphate (MNXM9) [side 2] = L-glyceraldehyde 3-phosphate (MNXM18911) [side 2] + phosphate (MNXM9) [side 1]
Mass and charge balanced. Transport between compartments.
Compounds:
- L-glyceraldehyde 3-phosphate (MNXM18911; chebi:48932), C3H7O6P, charge 0, SMILES O=C[C@@H](O)COP(=O)(O)O
- phosphate (MNXM9; chebi:43474), HO4P, charge -2, SMILES [H]OP(=O)([O-])[O-]

The same reaction in each source database:
- MetaCyc TRANS-RXN0-534 (glyceraldehyde-3-phosphate:phosphate antiport): L-glyceraldehyde 3-phosphate [outside] + phosphate [inside] <=> L-glyceraldehyde 3-phosphate [inside] + phosphate [outside]
- ModelSEED rxn43007 (glyceraldehyde-3-phosphate:phosphate antiport): Phosphate [inside] + L-GAP [outside] = Phosphate [outside] + L-GAP [inside]
